Reaction: NADP(+) (MNXM5) + 2 Ferrocytochrome b5 (MNXM726619) = 2 Ferricytochrome b5 (MNXM726600) + NADPH (MNXM738702)
Not balanced or not checked.

The same reaction in each source database:
- ModelSEED: NADPH + 2 Ferricytochrome b5 = NADP + 2 Ferrocytochrome b5
- ModelSEED: NADPH + 2 Ferricytochrome b5 = NADP + H+ + 2 Ferrocytochrome b5

Names: NADPH:ferricytochrome-b5 oxidoreductase; R08539; rxn1005_p; NADPH--hemoprotein reductase
EC numbers: 1.6.2.4 (NADPH--hemoprotein reductase)
Source identifiers: ModelSEED rxn12180, ModelSEED rxn32221
MetaNetX MNXR150320
